Pathway figure: Transcriptome-Wide Gene Expression Plasticity in Stipa grandis in Response to Grazing Intensity Differences
Paper: Transcriptome-Wide Gene Expression Plasticity in Stipa grandis in Response to Grazing Intensity Differences. Zhenhua Dang, et al. Int J Mol Sci. 2021 Nov;22(21):11882. PMC8611654, F2

Caption: Expression patterns of differentially expressed genes (DEGs) in the Calvin–Benson cycle (CBC). The line and symbol chart next to each enzyme represents the expression profiles of DEGs shown in . The lines with different colors represent the assembled transcripts for an enzyme in the CBC. According to the gene expression levels under CK conditions, these transcripts were listed next to each chart in descending order. The grazing gradient is shown on the x-axis, and the gene expression level (the mean FPKM value of three biological replicates) is shown on the y-axis. The carboxylation reaction catalyzed by Rubisco fixes CO2 into the acceptor molecule RuBP, forming 3-PGA. The reductive phase of the cycle follows with two reactions catalyzed by PGKase and GAPDHase, producing GAP. The GAP enters the regenerative phase catalyzed by ALDase and either FBPase or SBPase, producing F6P (fructose-6-phosphate) and S7P (sedoheptulose-7-phosphate). The F6P and S7P are then used in reactions catalyzed by TKase, RPIase, and RPEase, producing Ru5P (ribulose 5-phosphate). The final step, which is catalyzed by PRKase, converts Ru5P to RuBP. Rubisco is the initiating enzyme for the Calvin–Benson cycle and the photorespiratory cycle, fixing O2 into the acceptor molecule RuBP to form 2-PG, which is then metabolized via the photorespiratory pathway.
